Tdrp (MGI:MGI:1919398)
GO-CAM causal activity model. Organism: Mus musculus.

Annotated activities:
- Tdrp has no recorded molecular function [no data found: GO_REF:0000015]
- Tdrp acts causally upstream of or within spermatogenesis [sequence orthology: PMID 20170638]
Other statements:
- Tdrp (located in cytoplasm) [sequence orthology: PMID 20170638]
- Tdrp (located in nucleus) [sequence orthology: PMID 20170638]